Type: protein
Organism: Homo sapiens

Targets:
[this protein] up-regulates IL12RB1 by binding. PMID 7527811
[this protein] is a component of Interleukin-23 receptor-ligand complex (complex). PMID 12023369

Regulator: IL12B
Identifier: P29460
Protein name: Interleukin-12 subunit beta